Caption: DAPK1 signaling pathway
Paper: Ischemic stroke and intervention strategies based on the timeline of stroke progression: Review and prospects. Anning Xu, et al. Acta Pharm Sin B. 2025 Sep;15(9). PMC12491693, F9
Pathway figure: Ischemic stroke and intervention strategies based on the timeline of stroke progression: Review and prospects
